Automatic matches of the figure's words to Homo sapiens gene names (unchecked): FAS, HLA-G, HGF

Caption: Schematic diagram of the immunosuppressive potential of dental pulp stem cells (DPSCs). (A) DPSCs can inhibit the proliferation of natural killer (NK), T helper 1 (Th1), and T helper 2 (Th2) cells and the secretion of pro-inflammatory factors such as TNF-α. In addition, DPSCs induce the proliferation of regulatory T cells (Tregs)/T helper 17 (Th17) cells and differentiation toward macrophage M2 phenotype and secrete anti-inflammatory factors such as TGF-β. (B) Fas ligand expressed in DPSCs induces T-cell apoptosis through Fas apoptotic pathway. IFN-γ secreted from hyper-activated T cells primes DPSCs to secrete TGF-β, resulting in immunosuppressive ability.
Paper: Clinical Potential of Dental Pulp Stem Cells in Pulp Regeneration: Current Endodontic Progress and Future Perspectives. Kyu Hwan Kwack, et al. Front Cell Dev Biol. 2022;10:857066. PMC9035692, F3
Pathway figure: Clinical Potential of Dental Pulp Stem Cells in Pulp Regeneration: Current Endodontic Progress and Future Perspectives
